The glutamine-methionine bi-cycle
α-Ketoglutaramate: An overlooked metabolite of glutamine and a biomarker for hepatic encephalopathy and inborn errors of the urea cycle. Arthur J. L. Cooper, et al. Metab Brain Dis. ;29(4):991-1006. PMC4020999, F2

The glutamine-methionine bi-cycle. Cycle 1: In the methionine salvage pathway, the original sulfur (orange) and methyl group (green) of methionine are retained. The amine group of methionine is formed via a transamination reaction with glutamine and the C1–C4 of methionine is obtained anew from the ribose moiety of 5′-methylthioadenosine (MTA). Transamination of glutamine results in formation of α-ketoglutaramate (KGM), which exists overwhelmingly in a cyclic lactam form (2-hydroxy-5-oxoproline). Cycle 2: The α-ketoglutarate generated from KGM by the action of ω-amidase is converted to glutamate by the action of glutamate dehydrogenase/α-ketoglutarate-utilizing aminotransferases and thence to glutamine by glutamine synthetase. As in KGM and its cyclic lactam are highlighted (magenta). Modified from .

Text mining of the figure suggests these Mus musculus genes: oh, H20, Ado
